Olfm4 (MGI:MGI:2685142)
Organism: Mus musculus
Type: Gene Ontology causal activity model

Annotated activities:
- Olfm4 acts causally upstream of or within negative regulation of immune response [mutant phenotype: PMID 20534456]
- Olfm4 acts causally upstream of or within negative regulation of canonical NF-kappaB signal transduction [direct assay: PMID 20534456]
- Olfm4 has protein binding; input Nod1 [physical interaction: PMID 20534456]
- Olfm4 has protein binding; input Nod2 [physical interaction: PMID 20534456]
Other statements:
- Olfm4 (located in extracellular region) [direct assay: PMID 14962908]